Automatic matches of the figure's words to Homo sapiens gene names (unchecked): GREM1, BMP4, WNT11, GDNF, RET, GATA3, CAT, SPRY1, HGF, EGF

Caption: The Ret/GDNF pathway is restricted to the tip of the developing UB epithelium to insure progression of branching morphogenesis. Correct activity of Ret is assured by positive (Wnt11) and negative (Sprouty1) feedback signaling. Other RTK signal pathways such as FGF, EGF and HGF also positively contribute to this feedback loop. Along the ureteric stalk, BMP4 signaling exerts an inhibitory effect on branching morphogenesis. Inhibition of BMP4 by Gremlin 1 in the mesenchyme surrounding the UB tip region could enables branching morphogenesis.
Paper: Kidney development: from ureteric bud formation to branching morphogenesis. Odyssé Michos. Curr Opin Genet Dev. ;19(5):484-490. PMC2783241, F2
Pathway figure: Kidney development: from ureteric bud formation to branching morphogenesis
